MNXR148728: Butyryl-[acyl-carrier protein]:malonyl-CoA C-acyltransferase(decarboxylating, oxoacyl- and enoyl-reducing and thioester-hydrolysing)

Reaction: NADP(+) (MNXM5) + Butyryl-ACP (MNXM728734) = trans-but-2-enoyl-[acp] (MNXM728706) + NADPH (MNXM738702)
Not balanced or not checked.
Compounds:
- NADP(+) (MNXM5; chebi:58349), C21H25N7O17P3, charge -3, SMILES NC(=O)C1=CC=C[N+]([C@@H]2O[C@H](COP(=O)([O-])OP(=O)([O-])OC[C@H]3O[C@@H](N4C=NC5=C4N=CN=C5N)[C@H](OP(=O)([O-])[O-])[C@@H]3O)[C@@H](O)[C@H]2O)=C1
- Butyryl-ACP (MNXM728734; seedM:cpd11464)
- trans-but-2-enoyl-[acp] (MNXM728706; chebi:132146), C4H5OS*, charge 0, SMILES [*]SC(=O)/C=C/C
- NADPH (MNXM738702; chebi:57783), C21H26N7O17P3, charge -4, SMILES NC(=O)C1=CN([C@@H]2O[C@H](COP(=O)([O-])OP(=O)([O-])OC[C@H]3O[C@@H](N4C=NC5=C4N=CN=C5N)[C@H](OP(=O)([O-])[O-])[C@@H]3O)[C@@H](O)[C@H]2O)C=CC1
EC numbers: 1.3.1.10 (enoyl-[acyl-carrier-protein] reductase (NADPH, Si-specific))

The same reaction in each source database:
- ModelSEED rxn05353 (Butyryl-[acyl-carrier protein]:malonyl-CoA C-acyltransferase(decarboxylating, oxoacyl- and enoyl-reducing and thioester-hydrolysing); Butyryl-[acyl-carrier protein]:malonyl-CoA; C-acyltransferase(decarboxylating, oxoacyl- and enoyl-reducing and; R04430; butyryl-[acp]:NADP+ trans-2-oxidoreductase; enoyl-[acyl-carrier-protein] reductase (NADPH) (n-C4:0); thioester-hydrolysing)): NADP + Butyryl-ACP = NADPH + 2 H+ + But-2-enoyl-[acyl-carrier protein]
- ModelSEED rxn34716 (enoyl-[acyl-carrier-protein] reductase (NADPH) (n-C4:0); Butyryl-[acyl-carrier protein]:malonyl-CoA; Butyryl-[acyl-carrier protein]:malonyl-CoA C-acyltransferase(decarboxylating, oxoacyl- and enoyl-reducing and thioester-hydrolysing); C-acyltransferase(decarboxylating, oxoacyl- and enoyl-reducing and; R_EAR40y; butyryl-[acp]:NADP+ trans-2-oxidoreductase; thioester-hydrolysing)): NADPH + 2 H+ + But-2-enoyl-[acyl-carrier protein] = NADP + Butyryl-ACP
